Curated chemical-gene interactions, Comparative Toxicogenomics Database
Organism: organism not stated

The compound binds to protein:
- UBE2D1 (PMID 31924820)

Compound: 1-hydroxyalantolactone (MeSH C000599362)
